Regulator: PCK2
Type: protein
Organism: Homo sapiens
Identifier: Q16822
Protein name: Phosphoenolpyruvate carboxykinase [GTP], mitochondrial

Targets:
1. PCK2 up-regulates the quantity of phosphonatoenolpyruvate (small molecule) by chemical modification. PMID 24632615
2. PCK2 down-regulates the quantity of oxaloacetate(2-) (small molecule) by chemical modification. PMID 24632615